Pathway figure: Differential Neuropathology, Genetics, and Transcriptomics in Two Kindred Cases with Alzheimer’s Disease and Lewy Body Dementia
Paper: Differential Neuropathology, Genetics, and Transcriptomics in Two Kindred Cases with Alzheimer’s Disease and Lewy Body Dementia. Ilaria Palmieri, et al. Biomedicines. 2022 Jul;10(7):1687. PMC9313121, F4
Automatic matches of the figure's words to Homo sapiens gene names (unchecked): SNAR-E, RAB3A, SNAP25

Caption: KEGG pathway related to the synaptic vesicle cycle. In green, the molecules associated with the downregulated DEGs, while in red the molecules associated with the upregulated DEGs found in the son [].
